Regulon: XylR regulon
Species: Bifidobacterium dentium Bd1
Database: RegPrecise 3
Biological process: Xylose utilization
Effector: Xylose
Regulator family: ROK
Regulator locus tag: BDP_0576
Regulog: XylR - Bifidobacteriaceae
Regulator type: Transcription factor
Size: 3 genes in 3 operons
Method: comparative genomics reconstruction; positions are relative to the first gene's start codon

Regulated operons:
- xylA. Site: CTTAGGTAGATGAATTTATTATG at -97 (score 4.9). Genes: xylA (BDP_0561): Xylose isomerase (EC 5.3.1.5).
- xylB. Site: TATAGTTCATTCATCTAACTAAT at -78 (score 5.7). Genes: xylB (BDP_0575): Xylulose kinase (EC 2.7.1.17).
- xylR. Site: ATTAGTTAGATGAATGAACTATA at -100 (score 5.7). Genes: xylR (BDP_0576): Xylose repressor XylR, ROK family.
